MNXR147318: sterol O-acyltransferase

Reaction: cholesterol + a long-chain fatty acyl-CoA = CoA + a long-chain acyl-cholesterol ester
Not balanced or not checked.
EC numbers: 2.3.1.26 (sterol O-acyltransferase)

The same reaction in each source database:
- MetaCyc STEROL-O-ACYLTRANSFERASE-RXN: a long-chain fatty acyl-CoA + cholesterol => a long-chain acyl-cholesterol ester + coenzyme A
